EC 1.1.1.342: CDP-paratose synthase

Reaction catalysed:
- CDP-alpha-D-paratose + NADP(+) = CDP-4-dehydro-3,6-dideoxy-alpha-D-glucose + NADPH + H(+)
Comments:
- The enzyme is involved in synthesis of paratose and tyvelose, unusual 3,6-dideoxyhexose sugars that form part of the O-antigen in the lipopolysaccharides of several enteric bacteria.
- Isolated from Salmonella enterica subsp. enterica serovar Typhi (Salmonella typhi).
Class: Oxidoreductases (EC 1.-.-.-) > Acting on the CH-OH group of donors (EC 1.1.-.-) > With NAD(+) or NADP(+) as acceptor (EC 1.1.1.-)
Rhea reactions: CDP-alpha-D-paratose + NADP(+) = CDP-4-dehydro-3,6-dideoxy-alpha-D-glucose + NADPH + H(+) (RHEA:34567)
Pathways recorded on its proteins:
- Nucleotide-sugar biosynthesis; CDP-3,6-dideoxy-D-mannose biosynthesis; CDP-3,6-dideoxy-D-mannose from CTP and alpha-D-glucose 1-phosphate (1)

Swiss-Prot proteins (1 in 1 organisms):
- Salmonella typhi: rfbS (P14168)
